Organism: Homo sapiens
Source: CORUM
Cell line: HEK 293T cells
Purification: anti tag coimmunoprecipitation
Reference: PMID 23918399

Subunits (2):
- PACSIN3 (protein kinase C and casein kinase substrate in neurons 3): Protein kinase C and casein kinase substrate in neurons protein 3
- PICK1 (protein interacting with PRKCA 1): PRKCA-binding protein

Complex: PACSIN3-PICK1 complex
The expression of PACSIN3 is restricted to the muscle, heart, and lung.
